Curated chemical-gene interactions, Comparative Toxicogenomics Database
Organism: Mus musculus

Interactions in context:
- the compound inhibits the reaction [[Ascorbic Acid co-treated with beta-glycerophosphoric acid co-treated with Dexamethasone co-treated with INS protein] results in increased expression of BGLAP mRNA] (PMID 32473317)
- the compound inhibits the reaction [[Ascorbic Acid co-treated with beta-glycerophosphoric acid co-treated with Dexamethasone co-treated with INS protein] results in increased expression of SP7 mRNA] (PMID 32473317)

Effects on cell and tissue processes:
- the compound promotes the reaction [[[1-Methyl-3-isobutylxanthine co-treated with INS1 protein] affects cellular lipid metabolic process] which results in increased abundance of Lipids], in 3T3-L1 Cells (PMID 34323617)
- the compound promotes the reaction [[[Dexamethasone co-treated with 1-Methyl-3-isobutylxanthine co-treated with INS1 protein] affects cellular lipid metabolic process] which results in increased abundance of Lipids], in 3T3-L1 Cells (PMID 34323617)
- the compound promotes the reaction [[[Dexamethasone co-treated with 1-Methyl-3-isobutylxanthine co-treated with INS1 protein] affects cellular lipid metabolic process] which results in increased abundance of Lipids], in Skull, Bone Marrow, Stromal Cells, Cell Line (PMID 34323617)
- the compound promotes the reaction [[Dexamethasone co-treated with 1-Methyl-3-isobutylxanthine co-treated with INS protein] results in increased fat cell differentiation], in 3T3-L1 Cells (PMID 32473317)

Compound: Allethrins (MeSH D000487)
